Reaction: 2 atrazine + O2 = 2 deisopropylatrazine + 2 acetone
Mass and charge balanced.

The same reaction in each source database:
- KEGG: 2 Atrazine + Oxygen <=> 2 Deisopropylatrazine + 2 Acetone
- ModelSEED: O2 + 2 Atrazine = 2 Acetone + 2 Deisopropylatrazine

Names: R05564
EC numbers: 1.14.15.-
Source identifiers: KEGG R05564, ModelSEED rxn03850
MetaNetX MNXR109683
